Curated chemical-gene interactions, Comparative Toxicogenomics Database
Organism: Homo sapiens

The compound results in increased expression of protein:
- HSP90AA1, HSP90AB1, IL1B (PMID 23836447)
- MMP2, MMP9, VEGFA (PMID 25728215)
- ITGA2 (PMID 19686714)

The compound results in increased phosphorylation of protein:
- AKT1, MAPK1, MAPK3, PTK2 (PMID 19686714)

The compound results in increased expression of mRNA:
- CASP6, CASP9 (PMID 23042718)
- CYP1A1 (PMID 11032763)

The compound results in decreased expression of mRNA:
- CASP8 (PMID 23042718)

The compound results in increased activity of protein:
- MMP9 (PMID 19686714)

The compound results in decreased activity of protein:
- PLG (PMID 11419606)

Interactions in context:
- Wortmannin inhibits the reaction [the compound results in increased phosphorylation of AKT1 protein] (PMID 19686714)
- CAT protein inhibits the reaction [Arsenic promotes the reaction [the compound results in decreased activity of PLG protein]] (PMID 11419606)
- CAT protein inhibits the reaction [the compound results in decreased activity of PLG protein] (PMID 11419606)
- 1,2-bis(2-aminophenoxy)ethane-N,N,N',N'-tetraacetic acid inhibits the reaction [the compound results in increased expression of HSP90AA1 protein] (PMID 23836447)
- 1,2-bis(2-aminophenoxy)ethane-N,N,N',N'-tetraacetic acid inhibits the reaction [the compound results in increased expression of HSP90AB1 protein] (PMID 23836447)
- 2-(2-amino-3-methoxyphenyl)-4H-1-benzopyran-4-one inhibits the reaction [the compound results in increased phosphorylation of MAPK1 protein] (PMID 19686714)
- 2-(2-amino-3-methoxyphenyl)-4H-1-benzopyran-4-one inhibits the reaction [the compound results in increased phosphorylation of MAPK3 protein] (PMID 19686714)
- 1,2-bis(2-aminophenoxy)ethane-N,N,N',N'-tetraacetic acid inhibits the reaction [the compound results in increased expression of and results in increased phosphorylation of NOS3 protein] (PMID 23836447)
- the compound results in increased expression of and results in increased phosphorylation of NOS3 protein (PMID 23836447)
- alpha-Tocopherol inhibits the reaction [Arsenic promotes the reaction [the compound results in decreased activity of PLG protein]] (PMID 11419606)
- alpha-Tocopherol inhibits the reaction [the compound results in decreased activity of PLG protein] (PMID 11419606)
- Arsenic promotes the reaction [the compound results in decreased activity of PLG protein] (PMID 11419606)
- Ascorbic Acid inhibits the reaction [Arsenic promotes the reaction [the compound results in decreased activity of PLG protein]] (PMID 11419606)
- Ascorbic Acid inhibits the reaction [the compound results in decreased activity of PLG protein] (PMID 11419606)

Effects on cell and tissue processes:
- the compound results in increased activation of protein kinase B activity, in Human Umbilical Vein Endothelial Cells (PMID 23836447)
- the compound affects glutathione metabolic process, in Cervix Uteri, Epithelial Cells, Cell Line, Tumor (PMID 25728215)
- [the compound affects glutathione metabolic process] which results in increased abundance of Glutathione, in Cervix Uteri, Epithelial Cells, Cell Line, Tumor (PMID 25728215)
- the compound promotes the reaction [Arsenic Trioxide affects glutathione metabolic process], in Cervix Uteri, Epithelial Cells, Cell Line, Tumor (PMID 25728215)
- the compound promotes the reaction [[Arsenic Trioxide affects glutathione metabolic process] which results in increased abundance of Glutathione], in Cervix Uteri, Epithelial Cells, Cell Line, Tumor (PMID 25728215)
- Ascorbic Acid inhibits the reaction [the compound results in increased positive regulation of cell death], in Human Umbilical Vein Endothelial Cells, Cells, Cultured (PMID 23042718)
- Deferoxamine inhibits the reaction [the compound results in increased positive regulation of cell death], in Human Umbilical Vein Endothelial Cells, Cells, Cultured (PMID 23042718)
- the compound results in increased positive regulation of cell death, in Human Umbilical Vein Endothelial Cells, Cells, Cultured (PMID 23042718)
- the compound results in increased positive regulation of cell death, in Human Umbilical Vein Endothelial Cells (PMID 23836447)
- Hydrogen Peroxide promotes the reaction [the compound results in increased positive regulation of cell death], in Human Umbilical Vein Endothelial Cells, Cells, Cultured (PMID 23042718)
- the compound results in increased positive regulation of cell migration, in Cervix Uteri, Epithelial Cells, Cell Line, Tumor (PMID 25728215)
- [Arsenic Trioxide co-treated with the compound] results in decreased positive regulation of cell population proliferation, in Cervix Uteri, Epithelial Cells, Cell Line, Tumor (PMID 25728215)
- the compound results in increased positive regulation of cell population proliferation, in Cervix Uteri, Epithelial Cells, Cell Line, Tumor (PMID 25728215)
- the compound results in increased positive regulation of mitotic cell cycle, in Cervix Uteri, Epithelial Cells, Cell Line, Tumor (PMID 25728215)
- Arsenic Trioxide promotes the reaction [the compound results in increased positive regulation of reactive oxygen species biosynthetic process], in Cervix Uteri, Epithelial Cells, Cell Line, Tumor (PMID 25728215)
- the compound promotes the reaction [Arsenic Trioxide results in increased positive regulation of reactive oxygen species biosynthetic process], in Cervix Uteri, Epithelial Cells, Cell Line, Tumor (PMID 25728215)
- the compound results in increased positive regulation of reactive oxygen species biosynthetic process, in Cervix Uteri, Epithelial Cells, Cell Line, Tumor (PMID 25728215)

Compound: Humic Substances (MeSH D006812)
